# TRIM65
Type: protein
Organism: Homo sapiens
Identifier: Q6PJ69
Protein name: E3 ubiquitin-protein ligase TRIM65

Targets:
TRIM65 destabilizes ARHGAP35 by polyubiquitination. PMID 31332286
TRIM65 destabilizes TNRC6A by polyubiquitination. PMID 24778252
TRIM65 up-regulates the activity of IFIH1 by ubiquitination at Lys743. PMID 28031478
TRIM65 down-regulates the activity of NLRP3 by ubiquitination. PMID 34512673